Malonyl-CoA biosynthesis in Macrococcoides caseolyticum (strain JCSC5402) (Macrococcus caseolyticus)

Class: Lipid metabolism

Sub-pathway: malonyl-CoA from acetyl-CoA
Step 1 of 1: Acetyl-coenzyme A carboxylase carboxyl transferase subunit beta, gene accD (MCCL_1367), UniProt B9E7A6, EC 2.1.3.15
  N(6)-carboxybiotinyl-L-lysyl-[protein] + acetyl-CoA = N(6)-biotinyl-L-lysyl-[protein] + malonyl-CoA [RHEA:54728]
  Cofactors: Zn(2+)
  Location: Cytoplasm
  Evidence for the pathway: by sequence model
